Cadmium Chloride (part 17 of 32)
Mus musculus, Comparative Toxicogenomics Database, MeSH D019256

- [Cadmium Chloride results in increased abundance of Cadmium] which results in decreased expression of MTUS1 mRNA (PMID 37236586)
- [Cadmium Chloride results in increased abundance of Cadmium] which results in decreased expression of MTX1 mRNA (PMID 28111341)
- [Cadmium Chloride results in increased abundance of Cadmium] which results in decreased expression of MTX2 mRNA (PMID 37236586)
- neoisoliquiritin inhibits the reaction [Cadmium Chloride results in decreased expression of MUC1 protein] (PMID 38401882)
- [Cadmium Chloride results in increased abundance of Cadmium] which affects the expression of MUP1 mRNA (PMID 37236586)
- [Cadmium Chloride results in increased abundance of Cadmium] which results in decreased expression of MUP11 mRNA (PMID 37236586)
- [Cadmium Chloride results in increased abundance of Cadmium] which affects the expression of MUP12 mRNA (PMID 37236586)
- [Cadmium Chloride results in increased abundance of Cadmium] which results in increased expression of MUP13 mRNA (PMID 37236586)
- [Cadmium Chloride results in increased abundance of Cadmium] which affects the expression of MUP14 mRNA (PMID 37236586)
- [Cadmium Chloride results in increased abundance of Cadmium] which affects the expression of MUP16 mRNA (PMID 37236586)
- [Cadmium Chloride results in increased abundance of Cadmium] which results in decreased expression of MUP17 mRNA (PMID 37236586)
- [Cadmium Chloride results in increased abundance of Cadmium] which results in decreased expression of MUP18 mRNA (PMID 37236586)
- [Cadmium Chloride results in increased abundance of Cadmium] which affects the expression of MUP2 mRNA (PMID 37236586)
- [Cadmium Chloride results in increased abundance of Cadmium] which results in decreased expression of MUP20 mRNA (PMID 37236586)
- [Cadmium Chloride results in increased abundance of Cadmium] which results in decreased expression of MUP7 mRNA (PMID 37236586)
- [Cadmium Chloride results in increased abundance of Cadmium] which results in decreased expression of MUP8 mRNA (PMID 37236586)
- [Cadmium Chloride results in increased abundance of Cadmium] which results in decreased expression of MUP9 mRNA (PMID 37236586)
- [Cadmium Chloride results in increased abundance of Cadmium] which results in decreased expression of MUP-PS16 mRNA (PMID 37236586)
- [Tetradecanoylphorbol Acetate co-treated with [Cadmium Chloride results in increased abundance of Cadmium]] affects the expression of MX1 mRNA (PMID 31904401)
- [Cadmium Chloride results in increased abundance of Cadmium] which results in decreased expression of MXD1 mRNA (PMID 37325564)
- [Cadmium Chloride results in increased abundance of Cadmium] which results in increased expression of MXD3 mRNA (PMID 37236586)
- 1,2-bis(2-aminophenoxy)ethane N,N,N',N'-tetraacetic acid acetoxymethyl ester inhibits the reaction [Cadmium Chloride results in increased expression of MYC mRNA] (PMID 11353138)
- 2-(2-amino-3-methoxyphenyl)-4H-1-benzopyran-4-one inhibits the reaction [Cadmium Chloride results in increased expression of MYC mRNA] (PMID 11353138)
- Cadmium Chloride promotes the reaction [Methylnitronitrosoguanidine results in increased expression of MYC protein] (PMID 12135628)
- [Cadmium Chloride results in increased abundance of Cadmium] which results in decreased expression of MYC mRNA (PMID 35134237)
- [Cadmium Chloride results in increased abundance of Cadmium] which results in decreased expression of MYC protein (PMID 35134237)
- [Cadmium Chloride results in increased abundance of Cadmium] which results in increased expression of MYC mRNA (PMID 32917723)
- Dactinomycin inhibits the reaction [Cadmium Chloride results in increased expression of MYC mRNA] (PMID 11353138)
- THPO protein inhibits the reaction [[Cadmium Chloride results in increased abundance of Cadmium] which results in decreased expression of MYC protein] (PMID 35134237)
- [Cadmium Chloride results in increased abundance of Cadmium] which results in decreased expression of MYCBPAP mRNA (PMID 37325564)
- [Cadmium Chloride results in increased abundance of Cadmium] which results in decreased expression of MYCL mRNA (PMID 37236586)
- [Cadmium Chloride results in increased abundance of Cadmium] which results in increased expression of MYEF2 mRNA (PMID 28111341, 37236586)
- [Cadmium Chloride results in increased abundance of Cadmium] which results in decreased expression of MYH10 mRNA (PMID 37236586)
- [Cadmium Chloride results in increased abundance of Cadmium] which results in decreased expression of MYH11 mRNA (PMID 37325564)
- [Cadmium Chloride results in increased abundance of Cadmium] which results in increased expression of MYH14 mRNA (PMID 37236586)
- [[Cadmium Chloride results in increased abundance of Cadmium] which co-treated with Dietary Fats] results in increased expression of MYH7 mRNA (PMID 30912652)
- [Cadmium Chloride results in increased abundance of Cadmium] which results in decreased expression of MYL9 mRNA (PMID 37325564)
- [Cadmium Chloride results in increased abundance of Cadmium] which results in increased expression of MYLIP mRNA (PMID 37236586)
- [Cadmium Chloride results in increased abundance of Cadmium] which results in decreased expression of MYLK mRNA (PMID 37325564)
- [Cadmium Chloride results in increased abundance of Cadmium] which results in decreased expression of MYLK3 mRNA (PMID 37325564)
- [Cadmium Chloride results in increased abundance of Cadmium] which results in increased expression of MYO10 mRNA (PMID 28111341)
- [Cadmium Chloride results in increased abundance of Cadmium] which results in increased expression of MYO18A mRNA (PMID 37236586)
- [Cadmium Chloride results in increased abundance of Cadmium] which results in increased expression of MYO19 mRNA (PMID 37236586)
- [Cadmium Chloride results in increased abundance of Cadmium] which results in decreased expression of MYO1B mRNA (PMID 37236586)
- [Cadmium Chloride results in increased abundance of Cadmium] which affects the expression of MYO1C mRNA (PMID 28111341)
- [Cadmium Chloride results in increased abundance of Cadmium] which results in decreased expression of MYO1E mRNA (PMID 37236586)
- [Cadmium Chloride results in increased abundance of Cadmium] which results in increased expression of MYO1F mRNA (PMID 37236586)
- [Cadmium Chloride results in increased abundance of Cadmium] which results in increased expression of MYO5C mRNA (PMID 28111341)
- [Cadmium Chloride results in increased abundance of Cadmium] which results in increased expression of MYO7B mRNA (PMID 37325564)
- [Cadmium Chloride results in increased abundance of Cadmium] which results in increased expression of MYPN mRNA (PMID 37325564)
- [Cadmium Chloride results in increased abundance of Cadmium] which results in decreased expression of MYRF mRNA (PMID 37236586)
- [Cadmium Chloride results in increased abundance of Cadmium] which results in decreased expression of MYSM1 mRNA (PMID 37236586)
- [Cadmium Chloride results in increased abundance of Cadmium] which results in decreased expression of MZT1 mRNA (PMID 37236586)
- [Cadmium Chloride results in increased abundance of Cadmium] which results in increased expression of N4BP2 mRNA (PMID 37236586)
- [Cadmium Chloride results in increased abundance of Cadmium] which results in increased expression of N4BP2L1 mRNA (PMID 37236586)
- [Cadmium Chloride results in increased abundance of Cadmium] which results in decreased expression of N4BP2L2 mRNA (PMID 37236586)
- [Cadmium Chloride results in increased abundance of Cadmium] which results in increased expression of N4BP2L2 mRNA (PMID 37325564)
- [Cadmium Chloride results in increased abundance of Cadmium] which results in decreased expression of NAA15 mRNA (PMID 37236586)
- [Cadmium Chloride results in increased abundance of Cadmium] which affects the expression of NAA20 mRNA (PMID 28111341)
- [Cadmium Chloride results in increased abundance of Cadmium] which results in decreased expression of NAA25 mRNA (PMID 37236586)
- [Cadmium Chloride results in increased abundance of Cadmium] which results in decreased expression of NAA30 mRNA (PMID 37236586)
- [Cadmium Chloride results in increased abundance of Cadmium] which results in increased expression of NAALADL2 mRNA (PMID 37236586)
- [Cadmium Chloride results in increased abundance of Cadmium] which results in decreased expression of NABP1 mRNA (PMID 37236586)
- [Cadmium Chloride results in increased abundance of Cadmium] which results in increased expression of NACC2 mRNA (PMID 37236586)
- [Cadmium Chloride results in increased abundance of Cadmium] which affects the expression of NADK2 mRNA (PMID 28111341)
- [Cadmium Chloride results in increased abundance of Cadmium] which results in increased expression of NADK2 mRNA (PMID 37236586)
- [Cadmium Chloride results in increased abundance of Cadmium] which results in decreased expression of NAF1 mRNA (PMID 37236586)
- [Cadmium Chloride results in increased abundance of Cadmium] which results in increased expression of NAGA mRNA (PMID 37236586)
- [Cadmium Chloride results in increased abundance of Cadmium] which results in increased expression of NAMPT mRNA (PMID 37236586, 37325564)
- [Cadmium Chloride results in increased abundance of Cadmium] which results in decreased expression of NAP1L1 mRNA (PMID 37236586)
- [Cadmium Chloride results in increased abundance of Cadmium] which results in increased expression of NAPRT mRNA (PMID 37236586)
- [Cadmium Chloride results in increased abundance of Cadmium] which results in increased expression of NARF mRNA (PMID 37236586)
- [Cadmium Chloride results in increased abundance of Cadmium] which results in increased expression of NAT1 mRNA (PMID 37236586)
- [Cadmium Chloride results in decreased activity of NAT2 protein] which affects the acetylation of 2-aminofluorene (PMID 20810355)
- [Cadmium Chloride results in increased abundance of Cadmium] which results in decreased expression of NAV2 mRNA (PMID 37236586)
- [Cadmium Chloride results in increased abundance of Cadmium] which results in decreased expression of NBN mRNA (PMID 37236586)
- [Cadmium Chloride results in increased abundance of Cadmium] which results in decreased expression of NCAM1 mRNA (PMID 28111341)
- [Cadmium Chloride results in increased abundance of Cadmium] which results in decreased expression of NCAPH2 mRNA (PMID 37236586)
- [Cadmium Chloride results in increased abundance of Cadmium] which results in increased expression of NCAPH2 mRNA (PMID 28111341)
- [Cadmium Chloride results in increased abundance of Cadmium] which results in increased expression of NCEH1 mRNA (PMID 37325564)
- [Cadmium Chloride results in increased abundance of Cadmium] which results in increased expression of NCF2 mRNA (PMID 37236586)
- [Cadmium Chloride results in increased abundance of Cadmium] which results in decreased expression of NCKAP5 mRNA (PMID 37236586)
- [Cadmium Chloride results in increased abundance of Cadmium] which results in increased expression of NCL mRNA (PMID 37325564)
- [Cadmium Chloride results in increased abundance of Cadmium] which results in decreased expression of NCOA1 mRNA (PMID 37236586)
- [Cadmium Chloride results in increased abundance of Cadmium] which results in decreased expression of NCOA4 mRNA (PMID 37236586)
- [Cadmium Chloride results in increased abundance of Cadmium] which results in increased expression of NCOA7 mRNA (PMID 37236586)
- [Cadmium Chloride results in increased abundance of Cadmium] which results in increased expression of NCOR1 mRNA (PMID 28111341)
- [Cadmium Chloride results in increased abundance of Cadmium] which results in decreased expression of ND1 mRNA (PMID 33038468)
- [Cadmium Chloride results in increased abundance of Cadmium] which results in decreased expression of ND1 protein (PMID 34481905)
- [Cadmium Chloride results in increased abundance of Cadmium] which results in increased expression of ND1 mRNA (PMID 37325564)
- mitoquinone inhibits the reaction [Cadmium Chloride results in increased abundance of ND1 gene] (PMID 39587603)
- [Cadmium Chloride results in increased abundance of Cadmium] which results in decreased expression of ND4 mRNA (PMID 33038468)
- [Cadmium Chloride results in increased abundance of Cadmium] which results in increased expression of ND4 mRNA (PMID 37325564)
- [Cadmium Chloride results in increased abundance of Cadmium] which results in increased expression of ND5 mRNA (PMID 37325564)
- [Cadmium Chloride results in increased abundance of Cadmium] which results in decreased expression of ND6 mRNA (PMID 33038468)
- [Cadmium Chloride results in increased abundance of Cadmium] which results in increased expression of NDC1 mRNA (PMID 37236586)
- [Cadmium Chloride results in increased abundance of Cadmium] which results in decreased expression of NDOR1 mRNA (PMID 37236586)
- [Cadmium Chloride results in increased abundance of Cadmium] which results in decreased expression of NDRG1 mRNA (PMID 37236586)
- [Cadmium Chloride results in increased abundance of Cadmium] which results in decreased expression of NDRG4 mRNA (PMID 28111341)
- [Cadmium Chloride results in increased abundance of Cadmium] which results in increased expression of NDUFA10 mRNA (PMID 37236586)
- [Cadmium Chloride results in increased abundance of Cadmium] which results in increased expression of NDUFA11 mRNA (PMID 37236586)
- [Cadmium Chloride results in increased abundance of Cadmium] which results in decreased expression of NDUFA9 mRNA (PMID 33038468)
- [Cadmium Chloride results in increased abundance of Cadmium] which results in increased expression of NDUFAF1 mRNA (PMID 37236586)
- [Cadmium Chloride results in increased abundance of Cadmium] which results in decreased expression of NDUFB10 mRNA (PMID 37236586)
- [Cadmium Chloride results in increased abundance of Cadmium] which results in increased expression of NDUFB11 mRNA (PMID 37236586)
- [Cadmium Chloride results in increased abundance of Cadmium] which results in decreased expression of NDUFB2 mRNA (PMID 37236586)
- [Cadmium Chloride results in increased abundance of Cadmium] which results in decreased expression of NDUFB4 mRNA (PMID 37236586)
- [Cadmium Chloride results in increased abundance of Cadmium] which results in decreased expression of NDUFB6 mRNA (PMID 33038468)
- [Cadmium Chloride results in increased abundance of Cadmium] which results in decreased expression of NDUFS3 mRNA (PMID 33038468)
- [Cadmium Chloride results in increased abundance of Cadmium] which results in increased expression of NDUFS4 mRNA (PMID 37325564)
- [Cadmium Chloride results in increased abundance of Cadmium] which results in increased expression of NDUFS6 mRNA (PMID 37236586)
- [Cadmium Chloride results in increased abundance of Cadmium] which results in increased expression of NDUFS7 mRNA (PMID 37236586)
- [Cadmium Chloride results in increased abundance of Cadmium] which results in increased expression of NDUFS8 mRNA (PMID 37236586)
- [Cadmium Chloride results in increased abundance of Cadmium] which results in decreased expression of NDUFV2 mRNA (PMID 37236586)
- [Cadmium Chloride results in increased abundance of Cadmium] which results in decreased expression of NEAT1 mRNA (PMID 37325564)
- [Cadmium Chloride results in increased abundance of Cadmium] which results in increased expression of NEAT1 mRNA (PMID 37236586)
- [Cadmium Chloride results in increased abundance of Cadmium] which results in decreased expression of NECTIN1 mRNA (PMID 37236586)
- Cadmium Chloride results in decreased expression of and affects the localization of NECTIN2 protein (PMID 25046863)
- Chlorpromazine inhibits the reaction [Cadmium Chloride results in decreased expression of and affects the localization of NECTIN2 protein] (PMID 25046863)
- [Cadmium Chloride results in increased abundance of Cadmium] which results in decreased expression of NEDD4L mRNA (PMID 37236586)
- [Cadmium Chloride results in increased abundance of Cadmium] which results in decreased expression of NEDD9 mRNA (PMID 37325564)
- [Cadmium Chloride results in increased abundance of Cadmium] which results in decreased expression of NEK4 mRNA (PMID 37236586)
- [Cadmium Chloride results in increased abundance of Cadmium] which results in decreased expression of NEK8 mRNA (PMID 28111341)
- [Cadmium Chloride results in increased abundance of Cadmium] which results in decreased expression of NELFB mRNA (PMID 37236586)
- [Cadmium Chloride results in increased abundance of Cadmium] which results in decreased expression of NELFCD mRNA (PMID 37236586)
- [Cadmium Chloride results in increased abundance of Cadmium] which results in decreased expression of NES mRNA (PMID 37325564)
- [Cadmium Chloride results in increased abundance of Cadmium] which results in decreased expression of NET1 mRNA (PMID 37236586)
- [Cadmium Chloride results in increased abundance of Cadmium] which results in increased expression of NEU2 mRNA (PMID 37236586)
- [Cadmium Chloride results in increased abundance of Cadmium] which results in decreased expression of NEU3 mRNA (PMID 37236586)
- [Cadmium Chloride results in increased abundance of Cadmium] which results in increased expression of NEURL3 mRNA (PMID 37236586)
- [Cadmium Chloride results in increased abundance of Cadmium] which results in decreased expression of NEUROG2 mRNA (PMID 37325564)
- [Cadmium Chloride results in increased abundance of Cadmium] which results in decreased expression of NF1 mRNA (PMID 37236586)
- [Cadmium Chloride results in increased abundance of Cadmium] which results in increased expression of NFAM1 mRNA (PMID 37236586)
- [[Cadmium Chloride results in increased abundance of Cadmium] which co-treated with TNFSF11 protein] results in increased expression of NFATC1 mRNA (PMID 35772369)
- [[Cadmium Chloride results in increased abundance of Cadmium] which co-treated with TNFSF11 protein] results in increased expression of NFATC1 protein (PMID 35772369)
- [Cadmium Chloride results in increased abundance of Cadmium] which results in decreased expression of NFATC1 mRNA (PMID 37236586)
- [Cadmium Chloride results in increased abundance of Cadmium] which results in decreased expression of NFATC2 mRNA (PMID 28111341)
- [Cadmium Chloride results in increased abundance of Cadmium] which results in decreased expression of NFATC3 mRNA (PMID 37236586)
- 1,2-dithiol-3-thione promotes the reaction [NFE2L2 results in decreased susceptibility to Cadmium Chloride] (PMID 18367636)
- benzyloxycarbonyl-isoleucyl-glutamyl(O-tert-butyl)-alanyl-leucinal promotes the reaction [Cadmium Chloride results in increased expression of NFE2L2 protein] (PMID 12441344)
- benzyloxycarbonylleucyl-leucyl-leucine aldehyde promotes the reaction [Cadmium Chloride affects the ubiquitination of NFE2L2 protein] (PMID 18512965)
- Cadmium Chloride promotes the reaction [NFE2L2 protein binds to NQO1 promoter] (PMID 18512965)
- Cadmium Chloride results in increased activity of and results in increased stability of NFE2L2 protein (PMID 18512965)
- Cadmium Chloride results in increased expression of and affects the localization of NFE2L2 protein (PMID 18512965)
- Cadmium Chloride results in increased expression of and results in increased activity of NFE2L2 protein (PMID 12441344)
- Curcumin inhibits the reaction [Cadmium Chloride results in decreased expression of NFE2L2 mRNA] (PMID 31650475)
- Cycloheximide inhibits the reaction [Cadmium Chloride results in increased expression of and results in increased activity of NFE2L2 protein] (PMID 12441344)
- lactacystin promotes the reaction [Cadmium Chloride results in increased expression of NFE2L2 protein] (PMID 12441344)
- [NFE2L2 affects the susceptibility to sulforaphane] which affects the susceptibility to Cadmium Chloride (PMID 19303893)
- [NFE2L2 co-treated with Cadmium Chloride] results in decreased expression of SREBF1 mRNA (PMID 39938575)
- [NFE2L2 co-treated with Cadmium Chloride] results in increased expression of NQO1 mRNA (PMID 39938575)
- NFE2L2 gene mutant form inhibits the reaction [Cadmium Chloride results in increased activity of NQO1 protein] (PMID 18512965)
- NFE2L2 inhibits the reaction [Cadmium Chloride results in increased expression of SMAD4 protein] (PMID 39938575)
- NFE2L2 inhibits the reaction [Cadmium Chloride results in increased expression of SNAI1 protein] (PMID 39938575)
- NFE2L2 inhibits the reaction [Cadmium Chloride results in increased expression of TGFBR1 protein] (PMID 39938575)
- NFE2L2 promotes the reaction [Cadmium Chloride results in increased expression of TREM2 mRNA] (PMID 39938575)
- NFE2L2 protein affects the reaction [[Cadmium Chloride results in increased abundance of Cadmium] which results in increased expression of NQO1 mRNA] (PMID 33398418)
- NFE2L2 protein affects the reaction [Cadmium Chloride results in increased expression of SRXN1 mRNA] (PMID 22003191)
- NFE2L2 protein affects the susceptibility to [Cadmium Chloride results in increased abundance of Cadmium] (PMID 31166132, 33398418)
- [NFE2L2 protein affects the susceptibility to [Cadmium Chloride results in increased abundance of Cadmium]] which results in increased expression of TNF mRNA (PMID 33398418)
- NFE2L2 protein promotes the reaction [sulforaphane results in decreased susceptibility to Cadmium Chloride] (PMID 20932822)
- NFE2L2 protein results in decreased susceptibility to Cadmium Chloride (PMID 22677785)
- NFE2L2 results in decreased susceptibility to Cadmium Chloride (PMID 18367636, 18512965)
- [Cadmium Chloride results in increased abundance of Cadmium] which results in increased expression of NFIC mRNA (PMID 37236586)
- [Cadmium Chloride results in increased abundance of Cadmium] which results in decreased expression of NFIL3 mRNA (PMID 37236586)
- Resveratrol inhibits the reaction [Cadmium Chloride results in increased expression of NFKB1 protein] (PMID 27279585)
- Telmisartan inhibits the reaction [Cadmium Chloride results in increased expression of NFKB1 protein] (PMID 21620867)
- 4-benzhydryloxy-1-(3-(1H-tetrazol-5-yl-)-propyl)piperidine inhibits the reaction [Cadmium Chloride results in increased phosphorylation of NFKBIA protein] (PMID 39418721)
- arjunolic acid inhibits the reaction [Cadmium Chloride results in increased degradation of and results in decreased expression of NFKBIA protein] (PMID 21420465)
- Cadmium Chloride results in increased degradation of and results in decreased expression of NFKBIA protein (PMID 21420465)
- fargesin inhibits the reaction [Cadmium Chloride results in increased phosphorylation of NFKBIA protein] (PMID 35983679)
- Genistein inhibits the reaction [Cadmium Chloride results in increased phosphorylation of NFKBIA protein] (PMID 15240131)
- [Cadmium Chloride results in increased abundance of Cadmium] which results in increased expression of NFX1 mRNA (PMID 28111341)
- [Cadmium Chloride results in increased abundance of Cadmium] which results in decreased expression of NFXL1 mRNA (PMID 37236586)
- [Cadmium Chloride results in increased abundance of Cadmium] which results in increased expression of NFYB mRNA (PMID 37236586)
- [Cadmium Chloride results in increased abundance of Cadmium] which results in increased expression of NGEF mRNA (PMID 37236586)
- [Cadmium Chloride results in increased abundance of Cadmium] which results in increased expression of NGFR mRNA (PMID 36114956)
- [Cadmium Chloride results in increased abundance of Cadmium] which results in increased expression of NHERF1 mRNA (PMID 37236586)
- [Cadmium Chloride results in increased abundance of Cadmium] which results in increased expression of NHERF2 mRNA (PMID 37236586)
- [Cadmium Chloride results in increased abundance of Cadmium] which results in increased expression of NHLRC2 mRNA (PMID 37236586)
- [Cadmium Chloride results in increased abundance of Cadmium] which results in decreased expression of NID2 mRNA (PMID 37236586)
- [Cadmium Chloride results in increased abundance of Cadmium] which results in decreased expression of NIPA2 mRNA (PMID 37236586)
- [Cadmium Chloride results in increased abundance of Cadmium] which results in increased expression of NIPAL1 mRNA (PMID 37325564)
- [Cadmium Chloride results in increased abundance of Cadmium] which results in decreased expression of NIPBL mRNA (PMID 37236586)
- [Cadmium Chloride results in increased abundance of Cadmium] which results in increased expression of NIPBL mRNA (PMID 28111341)
- [Cadmium Chloride results in increased abundance of Cadmium] which results in increased expression of NIPSNAP1 mRNA (PMID 37236586)
- [Cadmium Chloride results in increased abundance of Cadmium] which results in increased expression of NIT2 mRNA (PMID 37236586)
- [Cadmium Chloride results in increased abundance of Cadmium] which results in decreased expression of NKAP mRNA (PMID 37236586)
- [Cadmium Chloride results in increased abundance of Cadmium] which results in decreased expression of NKAPD1 mRNA (PMID 28111341)
- [Cadmium Chloride results in increased abundance of Cadmium] which results in increased expression of NKAPD1 mRNA (PMID 37236586)
- [Cadmium Chloride results in increased abundance of Cadmium] which results in decreased expression of NKIRAS1 mRNA (PMID 37236586)
- [Cadmium Chloride results in increased abundance of Cadmium] which results in increased expression of NKIRAS1 mRNA (PMID 28111341)
- [Cadmium Chloride results in increased abundance of Cadmium] which results in increased expression of NKX2-1 mRNA (PMID 28111341)
- [Cadmium Chloride results in increased abundance of Cadmium] which results in decreased expression of NLGN2 mRNA (PMID 37236586)
- [Cadmium Chloride results in increased abundance of Cadmium] which results in increased expression of NLRC5 mRNA (PMID 37236586)
- 4-phenylbutyric acid inhibits the reaction [Cadmium Chloride results in increased expression of NLRP3 mRNA] (PMID 30796460)
- 4-phenylbutyric acid inhibits the reaction [Cadmium Chloride results in increased expression of NLRP3 protein] (PMID 30796460)
- [Acetylcysteine co-treated with baicalin] inhibits the reaction [Cadmium Chloride results in increased expression of NLRP3 protein] (PMID 38241915)
- [Cadmium Chloride results in increased abundance of Cadmium] which results in decreased expression of NLRP3 mRNA (PMID 35870590)
- [Cadmium Chloride results in increased abundance of Cadmium] which results in decreased expression of NLRP3 protein (PMID 35870590)
- [Cadmium Chloride results in increased abundance of Cadmium] which results in increased expression of NLRP3 protein (PMID 33359024)
- mitoquinone inhibits the reaction [Cadmium Chloride results in increased expression of NLRP3 protein] (PMID 39587603)
- neoisoliquiritin inhibits the reaction [Cadmium Chloride results in increased expression of NLRP3 protein] (PMID 38401882)
- Nigericin inhibits the reaction [neoisoliquiritin inhibits the reaction [Cadmium Chloride results in increased expression of NLRP3 protein]] (PMID 38401882)
- RU.521 inhibits the reaction [Cadmium Chloride results in increased expression of NLRP3 mRNA] (PMID 39587603)
- RU.521 inhibits the reaction [Cadmium Chloride results in increased expression of NLRP3 protein] (PMID 39587603)
- TFAM inhibits the reaction [Cadmium Chloride results in increased expression of NLRP3 protein] (PMID 38241915)
- [Cadmium Chloride results in increased abundance of Cadmium] which results in decreased expression of NLRP4E mRNA (PMID 37325564)
- [Cadmium Chloride results in increased abundance of Cadmium] which results in increased expression of NLRP6 mRNA (PMID 37236586)
- [Cadmium Chloride results in increased abundance of Cadmium] which results in increased expression of NLRX1 mRNA (PMID 37236586)
- [Cadmium Chloride results in increased abundance of Cadmium] which results in increased expression of NMD3 mRNA (PMID 37325564)
- [Cadmium Chloride results in increased abundance of Cadmium] which results in increased expression of NME2 mRNA (PMID 28111341)
- [Cadmium Chloride results in increased abundance of Cadmium] which results in increased expression of NME3 mRNA (PMID 37236586)
- [Cadmium Chloride results in increased abundance of Cadmium] which results in increased expression of NME4 mRNA (PMID 37236586)
- [Cadmium Chloride results in increased abundance of Cadmium] which affects the expression of NME7 mRNA (PMID 28111341)
- [Cadmium Chloride results in increased abundance of Cadmium] which results in increased expression of NMRK1 mRNA (PMID 37236586)
- [Cadmium Chloride results in increased abundance of Cadmium] which results in decreased expression of NNMT mRNA (PMID 37236586)
- [Cadmium Chloride results in increased abundance of Cadmium] which results in decreased expression of NOCT mRNA (PMID 37325564)
- [Cadmium Chloride results in increased abundance of Cadmium] which results in increased expression of NOD1 mRNA (PMID 37236586)
- [Cadmium Chloride results in increased abundance of Cadmium] which results in decreased expression of NOL8 mRNA (PMID 37236586)
- [Cadmium Chloride results in increased abundance of Cadmium] which results in decreased expression of NOP14 mRNA (PMID 37236586)
- [Cadmium Chloride results in increased abundance of Cadmium] which results in increased expression of NOP14 mRNA (PMID 37325564)
- [Cadmium Chloride results in increased abundance of Cadmium] which results in decreased expression of NOP2 mRNA (PMID 37236586)
